Organism: Homo sapiens

Regulation collected from pathway and interaction resources:
1. Signalling regulators without a cited paper, each activates [this gene product]: TP63 [Wang]
2. AR (Androgen receptor) regulates transcription of [this gene product] [HTRIdb; PMID 20610535]
3. Binding partners, no direction known: PPARG [KEGG]

Intercellular roles and location: ecm, extracellular, intracellular, ligand, secreted

Target: MFGE8
Identifier: Q08431
Protein name: Lactadherin